3,4-Dihydro-2H-Pyrrole-2-carboxylate (cpd02651) in ModelSEED biochemistry

formula C5H6NO2, charge -1, mass 112.0; SMILES O=C([O-])C1CCC=N1; InChIKey DWAKNKKXGALPNW-UHFFFAOYSA-M

Synonyms: delta-1-Pyrroline-5-carboxylate

KEGG C04322; MetaCyc CPD-478; ChEBI 15893

Formed in:
- 2-Oxoglutarate + Ornithine <=> H2O + L-Glutamate + H+ + 3,4-Dihydro-2H-Pyrrole-2-carboxylate (rxn00468, EC 2.6.1.13, 2.6.1.68)
Consumed in:
- L-Glutamate + 3,4-Dihydro-2H-Pyrrole-2-carboxylate => 2-Oxoglutarate + Ornithine (rxn05886)
- NADH + 2 H+ + 3,4-Dihydro-2H-Pyrrole-2-carboxylate => NAD + L-Proline (rxn48882)
- NADPH + 2 H+ + 3,4-Dihydro-2H-Pyrrole-2-carboxylate => NADP + L-Proline (rxn48883)